N-carbamoylputrescine amidase
Rhea reaction RHEA:22284

Enzyme classification: EC 3.5.1.53, N-carbamoylputrescine amidase
Equation: N-carbamoylputrescine + H2O + 2 H(+) = putrescine + NH4(+) + CO2
Left side:
- N-carbamoylputrescine [N-carbamoylputrescinium(1+)]: CHEBI:58318; formula C5H14N3O, charge 1; SMILES NC(=O)NCCCC[NH3+]
- H2O [water]: CHEBI:15377; formula H2O, charge 0; SMILES O
- 2 x H(+) [hydron]: CHEBI:15378; formula H, charge 1; SMILES [H+]
Right side:
- putrescine [1,4-butanediammonium]: CHEBI:326268; formula C4H14N2, charge 2; SMILES [NH3+]CCCC[NH3+]
- NH4(+) [ammonium]: CHEBI:28938; formula H4N, charge 1; SMILES [NH4+]
- CO2 [carbon dioxide]: CHEBI:16526; formula CO2, charge 0; SMILES O=C=O
Reaction SMILES (left to right): NC(=O)NCCCC[NH3+].[H]O[H].[H+].[H+]>>[NH3+]CCCC[NH3+].[H][N+]([H])([H])[H].O=C=O
Status: approved, chemically balanced.
Gene Ontology function: GO:0050126 N-carbamoylputrescine amidase activity
Cross-references: MetaCyc N-CARBAMOYLPUTRESCINE-AMIDASE-RXN; KEGG R01152
Comment: Published in: "Preparation and properties of N-carbamylputrescine amidohydrolase from maize shoots." Yanagisawa, H. and Suzuki, Y. Phytochemistry 21 (1982) 2201–2203.

Enzymes curated in Swiss-Prot (4 proteins, 4 organisms):
- Arabidopsis thaliana (Mouse-ear cress): CPA, N-carbamoylputrescine amidase (Q8VYF5; physiological direction left-to-right; experimental; PMID:12435743)
- Oryza sativa subsp. japonica (Rice): CPA, N-carbamoylputrescine amidase (Q93XI4)
- Solanum lycopersicum (Tomato) (Lycopersicon esculentum): CPA, N-carbamoylputrescine amidase (Q9XGI9)
- Solanum tuberosum (Potato): CPA, N-carbamoylputrescine amidase (Q3HVN1)

Literature: PMID:12435743
